5-(4-hydroxy-3-methoxyphenyl)-4-(hydroxymethyl)oxolane-3-carboxylate (cpd31824) in ModelSEED biochemistry

formula C13H15O6, charge -1, mass 267.258; SMILES COc1cc(C2OCC(C(=O)[O-])C2CO)ccc1O; InChIKey FDNPHEJFVZSJEC-UHFFFAOYSA-M

MetaCyc CPD-20982

Formed in:
- H2O + 4-(4-hydroxy-3-methoxyphenyl)-tetrahydro-3H-furo[3,4-c]furan-1-one <=> H+ + 5-(4-hydroxy-3-methoxyphenyl)-4-(hydroxymethyl)oxolane-3-carboxylate (rxn41161)
Consumed in:
- 5-(4-hydroxy-3-methoxyphenyl)-4-(hydroxymethyl)oxolane-3-carboxylate <=> Vanillin + UNKNOWN (rxn44119)